govaniadine
Mus musculus, Comparative Toxicogenomics Database, MeSH C000597094

Effects on cell and tissue processes:
- govaniadine inhibits the reaction [Acetic Acid results in increased behavioral response to acetic acid induced pain] (PMID 25154594)
- govaniadine affects detection of temperature stimulus involved in sensory perception of pain, in Foot (PMID 25154594)
- Naloxone inhibits the reaction [govaniadine affects detection of temperature stimulus involved in sensory perception of pain], in Foot (PMID 25154594)
